Reaction: NADH + H+ + 5beta-Pregnanolone <-> NAD+ + 5beta-Pregnanediol (SABIO-RK)
MetaNetX Reaction: MNXR172852

Comamonas testosteroni: 3alpha-hydroxysteroid dehydrogenase (B-specific) (EC 1.1.1.50).
  5beta-Pregnanolone + H+ + NADH => 5beta-Pregnanediol + NAD+; pH 7; concentration(NADH) 0.0002 M, Km(5beta-Pregnanolone) 2.2e-05 M, Vmax 0.0002017 mol s^-1 g^-1
Also curated for: Comamonas testosteroni EC 1.1.1.50 3alpha-hydroxysteroid dehydrogenase (B-specific) (PMID 8944761).